Operon: aidB
Organism: Escherichia coli K-12 MG1655
Source: RegulonDB 14.5
Location: 4414275-4415900, forward strand
Promoter sequences: the transcription start is the capital letter

Genes in order:
1. aidB (b4187): isovaleryl-CoA dehydrogenase and DNA-binding transcriptional repressor

Transcription units:
- aidB, from promoter aidBp2 (sigma38), start -28 from aidB, sequence gataagaatgttttagcaatctctttctgtcatgaatccatggcagtgaccatactaatgGtgactgccattgatggaggg; activated by Ada, ppGpp; repressed by AidB, Lrp. Unrated evidence, PMID 1312537, 7961409, 8002588, 20714851, 10049384.
- aidB, from promoter aidBp1 (sigma70), start -28 from aidB, sequence gataagaatgttttagcaatctctttctgtcatgaatccatggcagtgaccatactaatgGtgactgccattgatggaggg; activated by Ada, ppGpp; repressed by AidB, Lrp. Unrated evidence, PMID 1312537, 7961409, 8002588, 20714851, 10049384.
